SMARCC1 (SWI/SNF related, matrix associated, actin dependent regulator of chromatin, subfamily c, member 1)
Signalling relations curated in SPIKE. Organism: Homo sapiens.

Member of: SWI/SNF (complex); BAF (complex)
Upstream: AKT1 activates (+) SMARCC1 by phosphorylation [Foster 2006, PMID 16568092]
Upstream: ATM regulates (effect not stated) SMARCC1 by phosphorylation
Interacts with: HEY2 [PMID 9590696]; IKBKE (Y2H) [PMID 17145710, 17353931]; ACTL6A (Y2H) [PMID 17145710]; VHL (Y2H) [PMID 17145710]; RELB (Y2H) [PMID 14743216, 17145710]; GRB2 [PMID 17474147]; DBP [PMID 15140983]; WWOX [PMID 16055720]; ARID2 (Y2H) [PMID 17145710]; SMARCA4 (Y2H) [PMID 12917342, 17145710]; SMARCD1 [PMID 12917342]; ARF6 (Y2H) [PMID 17145710]; NR3C1 (Y2H) [PMID 17145710]; IKBKB (Y2H) [PMID 14743216, 17145710]